Pathway figure: Highlighted NF-Kappa B Signaling KEGG Pathway (hsa04040) with Enriched Genes from the LRT Analysis (Bonferroni-adjusted p < 0.05) for Influenza Infected Subjects (–)
Paper: Microarray Gene Expression Dataset Re-analysis Reveals Variability in Influenza Infection and Vaccination. Lavida R. K. Rogers, et al. Front Immunol. 2019;10:2616. PMC6854009, F4
Text mining of the figure suggests these Homo sapiens genes: DAO, BCR, CYLD, EDAR, TNF, CNTF, EGF, NGF, ELL
Text mining of the figure suggests these Mus musculus genes: tp, Dao, Bcr, Cyld, Edar, Tnf, Cntf, Egf, Ngf, st, nd, Ell, El1, Ped, Bel

Caption: Highlighted NF-Kappa B Signaling KEGG Pathway (hsa04040) with Enriched Genes from the LRT Analysis (Bonferroni-adjusted p < 0.05) for Influenza Infected Subjects (–). Yellow-colored genes are up-regulated and blue-colored genes are down-regulated in Influenza Infected Subjects.
